sep00470 in Staphylococcus epidermidis ATCC 12228
Subsystem of Genome-scale metabolic model of Staphylococcus epidermidis ATCC 12228 (BioModels MODEL2012220002), a genome-scale metabolic model of Staphylococcus epidermidis ATCC 12228. It holds 7 reactions and 10 genes.

1. Alanine racemase, EC 5.1.1.1
   L-Alanine ⇌ D-Alanine  (cytosol)
   Genes: NP_764634.1 or NP_765229.1

2. D-alanine-D-alanine ligase (reversible), EC 6.3.2.4
   2 D-Alanine + ATP → ADP + D-Alanyl-D-alanine + H+ + Phosphate  (cytosol)
   Genes: NP_765236.1

3. D-alanine transaminase, EC 2.6.1.21
   2-Oxoglutarate + D-Alanine ⇌ D-Glutamate + Pyruvate  (cytosol)
   Genes: NP_764978.1

4. Glutamate racemase, EC 5.1.1.3
   D-Glutamate ⇌ L-Glutamate  (cytosol)
   Genes: NP_764398.1

5. UDP-N-acetylmuramoyl-L-alanyl-D-glutamate synthetase, EC 6.3.2.9
   ATP + D-Glutamate + UDP-N-acetylmuramoyl-L-alanine → ADP + H+ + Phosphate + UDP-N-acetylmuramoyl-L-alanyl-D-glutamate  (cytosol)
   Genes: NP_764413.1

6. Diaminopimelate decarboxylase, EC 4.1.1.20
   Meso-2,6-Diaminoheptanedioate + H+ → CO2 + L-Lysine  (cytosol)
   Genes: NP_764635.1

7. Phosphoribosylformylglycinamidine synthase, EC 6.3.5.3
   ATP + N2-Formyl-N1-(5-phospho-D-ribosyl)glycinamide + L-Glutamine + H2O → ADP + 2-(Formamido)-N1-(5-phospho-D-ribosyl)acetamidine + L-Glutamate + H+ + Phosphate  (cytosol)
   Genes: NP_764320.1 and NP_764321.1 and NP_764322.1

Genes: NP_765236.1, NP_764634.1, NP_765229.1, NP_764978.1, NP_764635.1, NP_764398.1, NP_764320.1, NP_764321.1, NP_764322.1, NP_764413.1